Relations between molecules in a Saccharomyces cerevisiae pathway from KEGG.
The pairs below are inferred automatically from reactions and complexes. Any citations are for those, not for the pair itself.

- 1-phosphatidyl-1D-myo-inositol 4,5-bisphosphate is consumed under control of PLC1 [PMID 2550068, 2841328, 7612269, 7890667, 9360711, 11022047 and 5 more].
- 1D-myo-inositol 1,4,5,6-tetrakisphosphate is used to produce myo-inositol 1,3,4,5,6-pentakisphosphate [PMID 12027805, 16293229].
- 1D-myo-inositol 1,4,5-trisphosphate is used to produce 1D-myo-inositol 1,4,5,6-tetrakisphosphate; 1D-myo-inositol 1,4-bisphosphate [PMID 1718960, 7721860, 7761412, 8006039, 9430698, 10593988 and 1 more].
- 1-phosphatidyl-1D-myo-inositol is used to produce 1-phosphatidyl-1D-myo-inositol 3-phosphate [PMID 7628435, 8999962, 10766823, 10805725, 17651088, 20473789 and 2 more]; 1-phosphatidyl-1D-myo-inositol 4-phosphate [PMID 9148941, 9405935, 10101268, 10559940, 11279162, 11923287 and 1 more].
- 1D-myo-inositol 1,3,4,5-tetrakisphosphate is used to produce 1D-myo-inositol 1,3,4-trisphosphate [PMID 1718960, 7721860, 7761412, 8723348, 8769125, 9430698 and 5 more].
- myo-inositol is used to produce 1-phosphatidyl-1D-myo-inositol, CMP [PMID 9407135].
- 1-phosphatidyl-1D-myo-inositol 3-phosphate is used to produce 1-phosphatidyl-1D-myo-inositol 3,5-bisphosphate [PMID 9660759].
- 1-phosphatidyl-1D-myo-inositol 4-phosphate is used to produce 1-phosphatidyl-1D-myo-inositol 4,5-bisphosphate [PMID 9211928, 12422219, 15464023, 16707488, 16880396, 16979564 and 4 more].
- CDP-diacylglycerol is used to produce 1-phosphatidyl-1D-myo-inositol [PMID 9407135]; CMP [PMID 9407135, 16547353, 16678169].
- Each of 1D-myo-inositol 3-phosphate, 1D-myo-inositol 4-phosphate is used to produce myo-inositol [PMID 17068342].
- 1D-myo-inositol 1-phosphate is used to produce myo-inositol [PMID 1377913, 17068342].
- 1-phosphatidyl-1D-myo-inositol 4,5-bisphosphate is used to produce 1D-myo-inositol 1,4,5-trisphosphate [PMID 2550068, 2841328, 7612269, 7890667, 9360711, 11022047 and 5 more]; 1,2-diacyl-sn-glycerol [PMID 2550068, 2841328, 7890667, 9360711, 11022047, 11022048 and 3 more]; diglyceride [PMID 7612269, 11048639].
- D-glucopyranose 6-phosphate is used to produce 1D-myo-inositol 3-phosphate [PMID 15024000].
- PLC1 controls production of 1D-myo-inositol 1,4,5-trisphosphate [PMID 2550068, 2841328, 7612269, 7890667, 9360711, 11022047 and 5 more]; 1,2-diacyl-sn-glycerol [PMID 2550068, 2841328, 7890667, 9360711, 11022047, 11022048 and 3 more]; diglyceride [PMID 7612269, 11048639].
- myo-inositol reacts with CDP-diacylglycerol [PMID 9407135].

Genes (1): PLC1
Small molecules (20): 1,2-diacyl-sn-glycerol; 1-phosphatidyl-1D-myo-inositol; 1-phosphatidyl-1D-myo-inositol 3,5-bisphosphate; 1-phosphatidyl-1D-myo-inositol 3-phosphate; 1-phosphatidyl-1D-myo-inositol 4,5-bisphosphate; 1-phosphatidyl-1D-myo-inositol 4-phosphate; 1D-myo-inositol 1,3,4,5-tetrakisphosphate; 1D-myo-inositol 1,3,4-trisphosphate; 1D-myo-inositol 1,4,5,6-tetrakisphosphate; 1D-myo-inositol 1,4,5-trisphosphate; 1D-myo-inositol 1,4-bisphosphate; 1D-myo-inositol 1-phosphate; 1D-myo-inositol 3-phosphate; 1D-myo-inositol 4-phosphate; CDP-diacylglycerol; CMP; D-glucopyranose 6-phosphate; diglyceride; myo-inositol; myo-inositol 1,3,4,5,6-pentakisphosphate

Pathway: Inositol phosphate metabolism
Linked maps: Glycerophospholipid metabolism; Pentose and glucuronate interconversions